Organism: Homo sapiens
Source: miRTarBase
Content: experimentally tested microRNA to target interactions; genes are those of the organism named

Repressed targets with strong evidence (1):
- CSN1S1 (casein alpha s1): Luciferase reporter assay, Western blotting, qRT-PCR, CLIP-seq (site UCUUCUUUUCAAUAAAUUACAUU); PMID 37170511

Weak evidence from HITS-CLIP, PMID 19536157 (2):
- CAPZA2 (capping actin protein of muscle Z-line subunit alpha 2)
- YIPF6 (Yip1 domain family member 6)

Weak evidence from HITS-CLIP, PMID 23313552 (1):
ADM

Weak evidence from HITS-CLIP, PMID 23824327 (9):
- SLC23A3 (solute carrier family 23 member 3)
- FSD1L (fibronectin type III and SPRY domain containing 1 like)
- TUBD1 (tubulin delta 1)
- BRD4 (bromodomain containing 4)
- RAB9B (RAB9B, member RAS oncogene family)
- NOTCH2NLA (notch 2 N-terminal like A)
- RAB11FIP1 (RAB11 family interacting protein 1)
- FAM182B (family with sequence similarity 182 member B)
- GIN1 (gypsy retrotransposon integrase 1)

Weak evidence from HITS-CLIP, PMID 27418678 (2):
- EPB42 (erythrocyte membrane protein band 4.2)
- SNX2 (sorting nexin 2)

Weak evidence from PAR-CLIP, HITS-CLIP, PMID 21572407 (1):
MMADHC

Weak evidence from PAR-CLIP, PMID 20371350 (9):
ING1 BMI1 COMMD3-BMI1 MAP1B LINS1 IGFBP5 PM20D2 SCML2 LYSMD3

Weak evidence from PAR-CLIP, PMID 21572407 (15):
FOXN2, REL, NETO2, TENT4B, DSTN, RAP1B, RSL24D1, TNRC6C, SIKE1, SUMO2, C5orf24, FBXW7, KLHL42, ERRFI1, ZNF460

Weak evidence from PAR-CLIP, PMID 22012620 (4):
- ANKRD42 (ankyrin repeat domain 42)
- ANKRD44 (ankyrin repeat domain 44)
- MRPS10 (mitochondrial ribosomal protein S10)
- PTAR1 (protein prenyltransferase alpha subunit repeat containing 1)

Weak evidence from PAR-CLIP, PMID 22100165 (10):
- CCDC74A (coiled-coil domain containing 74A)
- CCDC74B (coiled-coil domain containing 74B)
- GLO1 (glyoxalase I)
- GNA13 (G protein subunit alpha 13)
- IFIT1 (interferon induced protein with tetratricopeptide repeats 1)
- NTAQ1 (N-terminal glutamine amidase 1)
- ROCK2 (Rho associated coiled-coil containing protein kinase 2)
- SH3TC2 (SH3 domain and tetratricopeptide repeats 2)
- UBE2K (ubiquitin conjugating enzyme E2 K)
- ZFP37 (ZFP37 zinc finger protein)

Weak evidence from PAR-CLIP, PMID 23446348 (9):
CD226, EIF5, H3C10, HIC2, MIPOL1, NRF1, PGBD4, PMAIP1, TFDP1

Weak evidence from PAR-CLIP, PMID 23592263 (10):
- AZIN1 (antizyme inhibitor 1)
- SOCS1 (suppressor of cytokine signaling 1)
- SHOC2 (SHOC2 leucine rich repeat scaffold protein)
- B2M (beta-2-microglobulin)
- TCIM (transcriptional and immune response regulator)
- TRPS1 (transcriptional repressor GATA binding 1)
- PPP2R1B (protein phosphatase 2 scaffold subunit Abeta)
- ZNF449 (zinc finger protein 449)
- SPRED1 (sprouty related EVH1 domain containing 1)
- ALG9 (ALG9 alpha-1,2-mannosyltransferase)

Weak evidence from PAR-CLIP, PMID 24398324 (2):
- SYPL1 (synaptophysin like 1)
- THBS1 (thrombospondin 1)

Weak evidence from PAR-CLIP, PMID 26701625 (1):
- SGMS1 (sphingomyelin synthase 1)

Weak evidence from PAR-CLIP, PMID 27292025 (2):
FEM1A, HNRNPA3

microRNA: hsa-miR-380-3p
